Relations of Homo sapiens SNORA67 in Comparative Toxicogenomics Database, through Pathway Commons

SNORA67 is affected by 17beta-estradiol [PMID 31614463]; DDT [PMID 25014179]; bisphenol A [PMID 30903817]; chromium(6+) [PMID 30690063]; doxorubicin [PMID 29803840]; versicolorin A [PMID 32106047].